Enzyme: AKT1 (AKT serine/threonine kinase 1)
Organism: Homo sapiens
Source: iPTMnet

Substrates (phosphorylation sites) (178):
- ACAP1 (ArfGAP with coiled-coil, ankyrin repeat and PH domains 1): S554 (neXtProt); S554 (SIGNOR); PMID 16256741
- ACIN1: S1180 (neXtProt); S1329 (neXtProt); PMID 16177823
- ACOT4: S392 (SIGNOR); PMID 33148467
- ADRB2: S346 (neXtProt); S345 (SIGNOR); S346 (SIGNOR); PMID 11809767
- AGAP2: S629 (neXtProt); S985 (SIGNOR); PMID 19176382
- AKT1: S246 (neXtProt); T72 (neXtProt); S473 (RLIMS-P); T308 (RLIMS-P); PMID 16549426, 25719244, 18477468
- AKT1S1: T246 (neXtProt); T246 (SIGNOR); PMID 12524439
- ALYREF (Aly/REF export factor): S34 (neXtProt); T219 (neXtProt); T219 (SIGNOR); PMID 18562279
- ANKRD2: S99 (neXtProt); PMID 21737686
- AR: S208 (HPRD); S215 (HPRD); S792 (HPRD); S260 (HPRD); S215 (SIGNOR); PMID 11404460, 11156376, 17470458
- ARFIP2: S260 (neXtProt); S260 (SIGNOR); PMID 15809304
- ARHGAP22: S16 (neXtProt); PMID 21969604
- ATXN1: S775 (HPRD); S775 (neXtProt); S775 (SIGNOR); PMID 12741986, 12757707
- BAD: S118 (HPRD); S75 (HPRD); S99 (HPRD); S75 (neXtProt); S99 (neXtProt); S118 (SIGNOR); S75 (SIGNOR); S99 (SIGNOR); PMID 10837486, 10949026, 18669648, 18707149, 20166139, 10521512, 10880354, 12897128, 9381178, 19664994, 9651683, 9346240
- BAX: S184 (SIGNOR); PMID 14766748
- BCL10: S218 (neXtProt); S231 (neXtProt); PMID 16280327
- BCL2L11: S87 (neXtProt); S87 (SIGNOR); PMID 16282323
- BEX1: S102 (neXtProt); PMID 16498402
- BRAF (B-Raf proto-oncogene, serine/threonine kinase): S365 (HPRD); S429 (HPRD); S365 (neXtProt); S429 (neXtProt); S365 (SIGNOR); S429 (SIGNOR); PMID 10869359, 11410590, 18452278, 18669648, 19651622, 20058876, 20068231, 20230923
- BRCA1: T509 (HPRD); T462 (HPRD); S694 (neXtProt); T509 (neXtProt); S694 (SIGNOR); T509 (SIGNOR); PMID 10542266, 20085797, 17428466
- CARHSP1: S52 (neXtProt); S52 (SIGNOR); PMID 15910284
- CASP9: S183 (HPRD); S196 (HPRD); S196 (neXtProt); S196 (SIGNOR); PMID 9812896, 10529400, 15004527
- CBY1: S20 (neXtProt); PMID 18573912
- CCDC88A: S1417 (HPRD); S1417 (neXtProt); S1417 (SIGNOR); PMID 16139227, 20068231
- CCT2: S260 (neXtProt); S260 (SIGNOR); PMID 19332537
- CDC25B: S353 (RLIMS-P); PMID 14630392
- CDCA7: T163 (SIGNOR); PMID 23166294
- CDK2: T39 (neXtProt); T39 (SIGNOR); PMID 18354084
- CDKN1A: S146 (HPRD); T145 (HPRD); S146 (neXtProt); T145 (neXtProt); S146 (SIGNOR); T145 (SIGNOR); PMID 11756412, 31575057, 16982699
- CDKN1B: T157 (HPRD); S10 (neXtProt); T157 (neXtProt); T187 (neXtProt); T198 (neXtProt); T157 (SIGNOR); T198 (SIGNOR); PMID 12244301, 14504289, 12244302, 18570873, 12042314
- CDKN1C: S282 (SIGNOR); T310 (SIGNOR); PMID 23421998
- CELF1: S28 (neXtProt); PMID 18570922
- CFLAR: S273 (SIGNOR); PMID 19339247
- CHEK1: S280 (HPRD); S280 (neXtProt); S280 (SIGNOR); PMID 12062056, 18669648, 18691976, 19664995, 20068231, 15107605
- CHUK (component of inhibitor of nuclear factor kappa B kinase complex): T23 (HPRD); T23 (neXtProt); T23 (SIGNOR); PMID 10485710, 19609947
- CLK2: S34 (neXtProt); T127 (neXtProt); S34 (SIGNOR); T127 (SIGNOR); PMID 20682768
- COPS6 (COP9 signalosome subunit 6): S60 (SIGNOR); PMID 23095642
- CREB1: S133 (HPRD); S119 (SIGNOR); PMID 9829964
- CSNK1D: S370 (neXtProt); PMID 17594292
- CTNNB1: S552 (neXtProt); S552 (SIGNOR); PMID 17287208
- CTNND2: T457 (neXtProt); PMID 17993462
- DAB2IP: S971 (SIGNOR); PMID 27858941
- DLC1: S327 (HPRD); S329 (HPRD); S567 (HPRD); S1004 (HPRD); S764 (HPRD); S766 (HPRD); S766 (neXtProt); PMID 16338927
- DNAJC5: S10 (neXtProt); PMID 16243840
- DNMT1 (DNA methyltransferase 1): S143 (neXtProt); S143 (SIGNOR); PMID 21151116
- EIF2AK3: T802 (neXtProt); PMID 21954288
- EIF4B: S422 (neXtProt); S422 (SIGNOR); PMID 18836482
- EIF4EBP1: S65 (HPRD); T37 (HPRD); T46 (HPRD); PMID 11777913, 17287340, 18669648, 18767875, 19651622, 19664995, 20068231, 19413330
- EP300: S1834 (HPRD); S1834 (neXtProt); S1834 (SIGNOR); PMID 11116148, 16024795, 16926151
- ESR1: S167 (HPRD); S167 (neXtProt); S305 (neXtProt); S104 (SIGNOR); S106 (SIGNOR); S118 (SIGNOR); S167 (SIGNOR); PMID 11139588, 20101208, 11108261
- EZH2: S21 (HPRD); S21 (neXtProt); S21 (SIGNOR); PMID 16224021
- FANCA: S1149 (HPRD); S1149 (neXtProt); PMID 11855836
- FLNC: S2233 (neXtProt); PMID 15461588
- FOXG1: T279 (neXtProt); PMID 21228151
- FOXO1: S256 (HPRD); S319 (HPRD); T24 (HPRD); S256 (neXtProt); S319 (neXtProt); T24 (neXtProt); S319 (SIGNOR); PMID 10358014, 10358075, 11237865
- FOXO3: S253 (HPRD); T32 (HPRD); S253 (neXtProt); T32 (neXtProt); S253 (SIGNOR); S315 (SIGNOR); T32 (SIGNOR); PMID 11154281, 20068231, 10102273, 10995739, 19188143
- FOXO4: S197 (HPRD); S262 (HPRD); T32 (HPRD); T451 (HPRD); T455 (HPRD); S197 (neXtProt); S262 (neXtProt); T32 (neXtProt); S197 (SIGNOR); S262 (SIGNOR); T32 (SIGNOR); PMID 11313479, 16272144, 10217147, 19664994, 11689711
- GAB2: S159 (HPRD); S159 (neXtProt); S159 (SIGNOR); PMID 11782427
- GABRB2: S472 (neXtProt); PMID 12818177
- GATA1: S310 (HPRD); S310 (neXtProt); S310 (SIGNOR); PMID 16107690, 8206977
- GATA2: S401 (HPRD); S401 (neXtProt); S401 (SIGNOR); PMID 15837948
- GJA1: S369 (neXtProt); S373 (neXtProt); PMID 18163231
- GRB10: S428 (neXtProt); PMID 15722337
- GRIN2C: S1081 (neXtProt); PMID 19477150
- GSK3A (glycogen synthase kinase 3 alpha): S21 (HPRD); S21 (neXtProt); S21 (SIGNOR); PMID 11035810, 11749387, 11884598, 12054501, 18691976, 19413330, 11577096
- GSK3B: S9 (HPRD); S9 (neXtProt); S9 (SIGNOR); PMID 12054501, 18669648, 18691976, 11577096, 23552696, 9373175
- H2BC3: S37 (neXtProt); PMID 8985174
- H3-3A: S11 (neXtProt); S11 (SIGNOR); PMID 12529330, 12588998
- HJURP: S486 (neXtProt); PMID 17256767
- HK2: T473 (SIGNOR); PMID 31435020
- HMOX1: S188 (HPRD); S188 (neXtProt); S188 (SIGNOR); PMID 15581622
- HNRNPA1: S199 (neXtProt); S199 (SIGNOR); PMID 18562319
- HSPB1: S82 (SIGNOR); PMID 19593530
- HTRA2: S212 (neXtProt); S212 (SIGNOR); PMID 17311912
- HTT: S419 (neXtProt); S419 (SIGNOR); PMID 12062094
- ILF3: S647 (neXtProt); S647 (SIGNOR); PMID 18097023, 20870937
- IRAK1: T100 (HPRD); T66 (HPRD); T100 (SIGNOR); PMID 11976320
- IRS1: S629 (neXtProt); PMID 17640984
- ITCH: S257 (SIGNOR); PMID 30517763
- ITGB3: T779 (HPRD); T767 (neXtProt); T779 (SIGNOR); PMID 10896934, 18578522
- ITPR1: S2690 (neXtProt); PMID 16332683
- KHSRP: S193 (SIGNOR); PMID 17177604
- KRT19 (keratin 19): S35 (RLIMS-P); PMID 25342465
- LARP1: S1056 (SIGNOR); S847 (SIGNOR); PMID 28650797
- LMNA: S301 (neXtProt); S404 (neXtProt); PMID 18808171
- LONP1: S173 (SIGNOR); S181 (SIGNOR); PMID 31406245
- LTB4R2: T324 (SIGNOR); PMID 22044535
- MAP2K4: S80 (HPRD); S80 (neXtProt); S80 (SIGNOR); PMID 11707464, 15911620
- MAP3K11: S674 (HPRD); S674 (neXtProt); S674 (SIGNOR); PMID 12458207
- MAP3K5: S83 (HPRD); S83 (neXtProt); S83 (RLIMS-P); S83 (SIGNOR); PMID 11154276, 16532036
- MAP3K8: S400 (HPRD); S413 (HPRD); S400 (SIGNOR); S413 (SIGNOR); PMID 12138205
- MDM2: S166 (HPRD); S172 (HPRD); S192 (HPRD); S166 (neXtProt); S186 (neXtProt); S188 (neXtProt); S166 (SIGNOR); S186 (SIGNOR); S188 (SIGNOR); PMID 15527798, 11504915, 19664995, 15169778
- MDM4: S342 (HPRD); S367 (neXtProt); S367 (SIGNOR); PMID 16163388, 16511560, 18356162
- METTL1: S27 (HPRD); S27 (neXtProt); S27 (SIGNOR); PMID 15861136, 3627513
- MST1R: S1394 (neXtProt); S1394 (SIGNOR); PMID 14505491
- MTOR: S2448 (HPRD); T2446 (HPRD); S2448 (neXtProt); T2446 (neXtProt); S2448 (SIGNOR); PMID 10910062, 18691976, 19664994, 14970221
- MXD1: S145 (neXtProt); S145 (SIGNOR); PMID 19526459
- NCF1: S304 (neXtProt); S328 (neXtProt); S304 (SIGNOR); S328 (SIGNOR); PMID 12734380, 10559253
- NCOR1 (nuclear receptor corepressor 1): S1450 (SIGNOR); PMID 23940660
- NDRG2: S332 (neXtProt); T348 (neXtProt); PMID 15461589
- NHERF1: T156 (RLIMS-P); PMID 25492869
- NIBAN1: S602 (neXtProt); S602 (SIGNOR); PMID 22510990
- NOS3: S1177 (HPRD); S1177 (neXtProt); S615 (neXtProt); S1179 (RLIMS-P); S1177 (SIGNOR); S615 (SIGNOR); PMID 10376603, 11696579, 20166139, 12171920, 11988487, 11729179, 24379783
- NR3C1: S134 (SIGNOR); PMID 24291004
- NR4A1: S351 (HPRD); S351 (neXtProt); S351 (SIGNOR); PMID 11274386, 18669648
- NUAK1: S600 (neXtProt); S600 (SIGNOR); PMID 12409306
- PAK1: S21 (neXtProt); PMID 14585966
- PALLD: S1118 (neXtProt); S1118 (SIGNOR); PMID 20471940
- PCBP1: S43 (neXtProt); PMID 20154680
- PDCD4: S457 (neXtProt); S67 (neXtProt); S457 (SIGNOR); S67 (SIGNOR); PMID 16357133, 17053147, 18296647
- PDE3B: S295 (HPRD); S318 (HPRD); S442 (HPRD); S295 (neXtProt); S295 (SIGNOR); PMID 10454575, 18669648
- PEA15: S116 (HPRD); S116 (neXtProt); S116 (SIGNOR); PMID 12808093, 17287340, 18212344, 18452278, 18578522, 18669648, 18767875, 19413330, 19651622, 19664995, 20068231, 20166139 and 1 more
- PFKFB2: S466 (HPRD); S483 (HPRD); S466 (neXtProt); S483 (neXtProt); S466 (SIGNOR); S483 (SIGNOR); PMID 12853467, 17924679, 18669648, 18767875, 19413330, 19651622, 20068231, 10521487, 23457334
- PFKFB3: S461 (neXtProt); S461 (SIGNOR); PMID 15896703
- PHB2: S91 (RLIMS-P); PMID 24522204
- PHF20: S265 (neXtProt); S291 (neXtProt); S291 (SIGNOR); PMID 22975685, 22334668
- PIKFYVE (phosphoinositide kinase, FYVE-type zinc finger containing): S307 (neXtProt); S307 (SIGNOR); PMID 15546921
- PITX2: T90 (neXtProt); PMID 20019746
- PKMYT1 (protein kinase, membrane associated tyrosine/threonine 1): S83 (neXtProt); PMID 11802161
- PLN: S16 (neXtProt); PMID 18838385
- POU5F1: T235 (SIGNOR); PMID 23041284
- PPARGC1A: S571 (neXtProt); S571 (SIGNOR); PMID 17554339
- PPARGC1B: S570 (neXtProt); PMID 17554339
- PPP1CA: T320 (neXtProt); PMID 14633703
- PRKAA1: S496 (neXtProt); PMID 16340011
- PRKAA2: S491 (neXtProt); PMID 16340011
- PRPH: S59 (neXtProt); PMID 17569669
- PTEN: S380 (HPRD); S385 (HPRD); PMID 10866658, 12077256, 12297295
- PTK2: S695 (neXtProt); T700 (neXtProt); PMID 23264741
- PTPN1: S50 (HPRD); S50 (neXtProt); PMID 11579209, 18691976
- RAC1: S71 (HPRD); S71 (neXtProt); S71 (SIGNOR); PMID 10617634, 18669648
- RAF1: S259 (HPRD); S259 (neXtProt); S259 (SIGNOR); PMID 10576742, 11971957, 11997508, 18669648, 18691976, 18767875, 20068231, 20230923, 12087097, 10576741, 16854453
- RANBP3: S126 (neXtProt); S126 (SIGNOR); PMID 18280241
- RARA: S96 (neXtProt); S96 (SIGNOR); PMID 16417524
- RGCC (regulator of cell cycle): S45 (neXtProt); PMID 19162005
- RNF11: T135 (SIGNOR); PMID 16123141
- RPS3: T70 (neXtProt); PMID 20605787
- S1PR1: T236 (HPRD); T236 (neXtProt); T236 (SIGNOR); PMID 11583630
- SCYL1: T469 (SIGNOR); PMID 24769208
- SH2B2: S598 (neXtProt); PMID 16141217
- SH3BP4: S246 (neXtProt); PMID 19122209
- SH3RF1: S304 (neXtProt); S304 (SIGNOR); PMID 17535800
- SKI (SKI proto-oncogene): T458 (neXtProt); T458 (SIGNOR); PMID 19875456
- SKP2: S72 (RLIMS-P); PMID 19270695
- SLC9A1: S648 (neXtProt); S703 (neXtProt); S796 (neXtProt); PMID 18757828
- SOX2 (SRY-box transcription factor 2): T118 (neXtProt); PMID 20945330
- SRPK2: T492 (neXtProt); T492 (SIGNOR); PMID 19592491
- SSB: T302 (neXtProt); PMID 18836485
- STK3: T117 (neXtProt); T384 (neXtProt); T117 (SIGNOR); T384 (SIGNOR); PMID 20086174, 20231902
- STK4: T120 (neXtProt); T387 (neXtProt); T120 (SIGNOR); T387 (SIGNOR); PMID 19940129, 17726016, 23431053
- SYTL1: S241 (SIGNOR); PMID 15998322
- TAL1 (TAL bHLH transcription factor 1, erythroid differentiation factor): T90 (neXtProt); T90 (SIGNOR); PMID 15930267
- TBC1D1: S235 (neXtProt); T596 (neXtProt); PMID 17995453
- TBC1D4: T642 (neXtProt); T642 (SIGNOR); PMID 11994271, 16880201
- TENT2: S116 (SIGNOR); PMID 31057087
- TERF1: T273 (neXtProt); PMID 19160102
- TERT (telomerase reverse transcriptase): S227 (HPRD); S227 (neXtProt); S824 (neXtProt); S227 (SIGNOR); S824 (SIGNOR); PMID 10224060
- TIFA: T9 (SIGNOR); PMID 27965388
- TKT: T382 (SIGNOR); PMID 24981175
- TMIGD2: S220 (SIGNOR); PMID 31341021
- TOPBP1: S1159 (neXtProt); PMID 17006541
- TP53RK: S250 (neXtProt); S250 (SIGNOR); PMID 17712528
- TSC2: S939 (HPRD); T1462 (HPRD); S939 (neXtProt); T1462 (neXtProt); PMID 12438239, 15342917, 16636147, 18707149, 12150915, 19664994
- TTC3: S378 (neXtProt); S378 (SIGNOR); PMID 20059950
- TWIST1: S123 (neXtProt); S42 (neXtProt); S42 (SIGNOR); PMID 20400976
- UBE2S: T152 (RLIMS-P); T152 (SIGNOR); PMID 27593939
- USP14: S432 (SIGNOR); PMID 26523394
- USP4: S445 (SIGNOR); PMID 22706160
- VCP: S352 (neXtProt); S746 (neXtProt); S748 (neXtProt); S352 (SIGNOR); S746 (SIGNOR); S748 (SIGNOR); PMID 16027165, 16551632
- VIM: S39 (neXtProt); S39 (SIGNOR); PMID 20856200
- WNK1: T60 (neXtProt); T60 (SIGNOR); PMID 14611643, 16081417
- XIAP: S87 (HPRD); S87 (neXtProt); S87 (SIGNOR); PMID 14645242
- YAP1: S127 (neXtProt); S127 (SIGNOR); PMID 12535517
- YBX1: S102 (HPRD); S102 (neXtProt); S102 (SIGNOR); PMID 16354698, 19651622, 19664994, 15806160, 19036157
- YWHAZ: S184 (HPRD); S58 (HPRD); S58 (neXtProt); S58 (SIGNOR); PMID 11956222
- ZFP36L1 (ZFP36 like 1 zinc finger CCCH-type): S203 (neXtProt); S92 (neXtProt); S92 (SIGNOR); PMID 17030608, 15538381
- ZRANB1: S78 (SIGNOR); T117 (SIGNOR); PMID 29748601
- ZYX: S142 (neXtProt); S142 (SIGNOR); PMID 17572661
